Nociceptin receptor (gene OPRL1, UniProt P41146, HMDBP13990); also called Kappa-type 3 opioid receptor, Orphanin FQ receptor, KOR-3

Organism: Homo sapiens
Specific function: G-protein coupled opioid receptor that functions as receptor for the endogenous neuropeptide nociceptin. Ligand binding causes a conformation change that triggers signaling via guanine nucleotide-binding proteins (G proteins) and modulates the activity of down-stream effectors. Signaling via G proteins mediates inhibition of adenylate cyclase activity and calcium channel activity. Arrestins modulate signaling via G proteins and mediate the activation of alternative signaling pathways that lead to the activation of MAP kinases. Plays a role in modulating nociception and the perception of pain. Plays a role in the regulation of locomotor activity by the neuropeptide nociceptin.
Domains: 7tm_1 (PF00001)

Associated metabolites:
Nociceptin

Pathways:
Neuroactive ligand-receptor interaction (map04080)

Gene Ontology:
Biological process: opioid receptor signaling pathway; sensory perception; neuropeptide signaling pathway; elevation of cytosolic calcium ion concentration involved in phospholipase C-activating G-protein coupled signaling pathway; sensory perception of pain; G-protein coupled receptor signaling pathway; behavior; adenylate cyclase-inhibiting G-protein coupled receptor signaling pathway
Cellular component: neuron projection; plasma membrane; integral to plasma membrane; cytoplasmic vesicle
Molecular function: G protein-coupled receptor activity; neuropeptide binding; peptide binding; nociceptin receptor activity

References:
PMID 15489334, PMID 11780052, PMID 8137918, PMID 11238602, PMID 7500847, PMID 12568343, PMID 23086955, PMID 22596163